EC 2.8.3.11: citramalate CoA-transferase

Class: Transferases (EC 2.-.-.-) > Transferring sulfur-containing groups (EC 2.8.-.-) > CoA-transferases (EC 2.8.3.-)
Reaction catalysed:
- citramalate + acetyl-CoA = (3S)-citramalyl-CoA + acetate
Rhea reactions: citramalate + acetyl-CoA = (3S)-citramalyl-CoA + acetate (RHEA:17621)
Comments:
- Component of EC 4.1.3.22.
- Also catalyzes the transfer of thioacyl carrier protein from its acetyl thioester to citramalate.
